Organism: Homo sapiens

Steps in order:

(1) D-glucuronate + NADPH + H+ → L-gulonate + NADP+
Inputs: NADPH + H+ + D-glucuronate
Outputs: NADP+ + L-gulonate
Location: cytosol
EC 1.1.1.19
Followed by: step 2

(2) L-gulonate + NAD+ → 3-keto-L-gulonate + NADH + H+
Inputs: L-gulonate + NAD+
Outputs: NADH + H+ + 3-keto-L-gulonate
Location: cytosol
Catalyst: Gul3DH (CRYL1) (EC 1.1.1.45)
Followed by: step 3

(3) 3-keto-L-gulonate + H+ → L-xylulose + CO2
Inputs: H+ + 3-keto-L-gulonate
Outputs: CO2 + L-xylulose
Location: cytosol
EC 4.1.1.34
Followed by: step 4

(4) D-xylitol + NADP+ ↔ L-xylulose + NADPH + H+
Inputs: NADPH + H+ + L-xylulose
Outputs: NADP+ + D-xylitol
Location: cytosol
Catalyst: kiDCR (DCXR) (EC 1.1.1.10)
Where:
  D-xylitol = xylitol

Members (2): CRYL1, DCXR

These steps make up the pathway: D-glucuronate degradation I
HumanCyc (Pathway Commons 12) PWY-5525

D-Glucuronate (glucuronate) can be metabolized by two different pathways in animals. It is a precursor for ascorbate (vitamin C) biosynthesis in animals (not primates) that can synthesize this vitamin (see MetaCyc pathway pwy3dj-35471). It can also be converted to the pentose L-xylulose in all animal species studied. This pathway is variously known as the pentose pathway, glucuronic acid oxidation pathway (reviewed in (PMID 17222174)), or the glucuronate/xylulose pathway (). The two pathways share the D-glucuronate reductase step which forms L-gulonate. D-Glucuronate is formed from hydrolysis of UDP-D-glucuronate by a membrane-bound enzyme(s) of the endoplasmic reticulum, probably UDP-glucuronidase(s) (reviewed in (PMID 17222174). The ultimate precursor of UDP-D-glucuronate is D-glucose (see pathway UDP-D-xylose and UDP-D-glucuronate biosynthesis). The pathway for D-glucuronate formation from D-glucose may also involve β-D-glucuronide conjugates as precursors (in (PMID 16585534)). Non-glucuronidable xenobiotics stimulate glucuronate formation from UDP-glucuronate, possibly by an as yet uncharacterized effect on UDP-glucuronidases (reviewed in (PMID 17222174)). In this pathway, L-gulonate is oxidized to 3-keto-L-gulonate and then decarboxylated to L-xylulose, which is then reduced to xylitol. The conversion of xylitol to D-xylulose-5-phosphate and its entrance into the non-oxidative branch of the pentose phosphate pathway is shown in the pathway link.
Evidence (PubMed): 17222174